Relations of Homo sapiens KRTAP19-1 in Comparative Toxicogenomics Database, through Pathway Commons
Gene-to-gene relations here were derived automatically, often by joining two papers through a shared chemical. They need not mean that one gene acts on the other.

KRTAP19-1 has its state changed by ABCC1 [PMID 12018890, 23052202, 26598702]; AQP9 [PMID 15336539, 16968895, 19100828, 23563754, 25953102, 26598702]; CSF3 [PMID 22940758, 26598702]; SLC2A1 [PMID 17064664, 26598702].
KRTAP19-1 is affected by Arsenic Trioxide [PMID 26598702]; Lactic Acid [PMID 30851411]; Resveratrol [PMID 23557933]; avobenzone [PMID 31016361]; benzo[a]pyrene [PMID 27901495]; bisphenol A [PMID 31601247]; dioxygen [PMID 24236059]; disodium selenite [PMID 18175754]; ethyl methanesulfonate [PMID 23649840]; formaldehyde [PMID 23649840]; fulvestrant [PMID 31601247]; iron dichloride [PMID 35984750]; methyl methanesulfonate [PMID 23649840].